Type: complex
Organism: Homo sapiens

Targets:
1. [this complex] up-regulates G2/M_transition (phenotype) (indirect). PMID 15549093
2. [this complex] down-regulates Mitotic_checkpoint (phenotype) (indirect). PMID 15549093
3. [this complex] destabilizes PPM1D by dephosphorylation at Ser40. PMID 33309518
4. [this complex] up-regulates the activity of AKAP12 by phosphorylation at Thr767. PMID 23063527
5. [this complex] up-regulates the activity of AMBRA1 by phosphorylation at Ser1252, Thr1238. PMID 37584777
6. [this complex] up-regulates the activity of BORA by phosphorylation. PMID 18521620
7. [this complex] up-regulates the activity of CC2D1A by phosphorylation at Ser208. PMID 20171170
8. [this complex] up-regulates CDC25A by phosphorylation at Ser116. PMID 12411508
9. [this complex] up-regulates CDC25B by phosphorylation at Ser160. PMID 12107172
10. [this complex] up-regulates CDC25C by phosphorylation at Thr48, Ser214, Thr130, Ser122, Thr67. PMID 10864927
11. [this complex] up-regulates the activity of CDC25C by phosphorylation. PMID 10913154
12. [this complex] up-regulates the activity of CDC7 by phosphorylation at Thr376. PMID 10846177
13. [this complex] up-regulates CKAP2 by phosphorylation at Thr623. PMID 19369249
14. [this complex] up-regulates the activity of CLIP1 by phosphorylation at Thr287. PMID 19687009
15. [this complex] up-regulates the activity of DNM1L by phosphorylation at Ser585. PMID 17301055
16. [this complex] up-regulates ECT2 by phosphorylation at Thr846. PMID 16247472
17. [this complex] up-regulates FOXM1 by phosphorylation at Thr611, Ser251. PMID 19737929
18. [this complex] up-regulates the activity of KAT5 by phosphorylation at Ser86, Ser90. PMID 12468530
19. [this complex] up-regulates KIF22 by phosphorylation at Thr463. PMID 12727876
20. [this complex] up-regulates the activity of KIF4A by phosphorylation at Thr1161. PMID 29771379
21. [this complex] stabilizes KIFC1 by phosphorylation at Ser6. PMID 24510915
22. [this complex] stabilizes KMT5A by phosphorylation at Ser100. PMID 20966048
23. [this complex] up-regulates LATS1 by phosphorylation at Ser613. PMID 12372621
24. [this complex] up-regulates MAPK6 by phosphorylation at Ser684, Thr698, Ser705, Ser688. PMID 20236090
25. [this complex] up-regulates the activity of MASTL by phosphorylation at Thr207, Thr194. PMID 22354989
26. [this complex] stabilizes NDE1 by phosphorylation at Thr243, Thr215, Ser282, Thr246, Thr228, Thr191. PMID 16682949
27. [this complex] up-regulates the activity of NDUFA12 by phosphorylation at Thr120, Thr142. PMID 24746669
28. [this complex] up-regulates the activity of NDUFB6 by phosphorylation at Ser29, Thr5, Ser55. PMID 24746669
29. [this complex] up-regulates the activity of NDUFS2 by phosphorylation at Ser364. PMID 24746669
30. [this complex] up-regulates the activity of NDUFV1 by phosphorylation at Thr383. PMID 24746669
31. [this complex] up-regulates the activity of NDUFV3 by phosphorylation at Ser105. PMID 24746669
32. [this complex] up-regulates NME1 by phosphorylation at Ser120. PMID 18234856
33. [this complex] up-regulates the activity of PBK by phosphorylation at Thr9. PMID 15541388
34. [this complex] up-regulates the activity of PTPN1 by phosphorylation at Ser386. PMID 23348582
35. [this complex] up-regulates RANGAP1 by phosphorylation at Ser428, Thr409, Ser442. PMID 15037602
36. [this complex] up-regulates the activity of RGCC by phosphorylation at Thr111. PMID 11687586
37. [this complex] up-regulates RUNX1 by phosphorylation at Ser21, Ser397. PMID 21059642
38. [this complex] up-regulates SIRT1 by phosphorylation at Ser540. PMID 19107194
39. [this complex] up-regulates the activity of SIRT3 by phosphorylation at Thr150, Ser159. PMID 26141949
40. [this complex] up-regulates SP1 by phosphorylation at Thr739. PMID 20150555
41. [this complex] up-regulates SQSTM1 by phosphorylation at Ser272, Thr269. PMID 20974803
42. [this complex] up-regulates SREBF1 by phosphorylation at Ser439. PMID 16880739
43. [this complex] up-regulates the activity of UNG by phosphorylation at Ser12, Ser64, Ser23, Ser14, Thr60. PMID 18079698
44. [this complex] up-regulates the activity of USP9X by phosphorylation at Ser2547. PMID 32152317
45. [this complex] up-regulates the activity of YAP1 by phosphorylation at Thr143, Ser367, Ser138. PMID 26933062
46. [this complex] down-regulates the activity of ABI1 by phosphorylation at Ser216. PMID 21900237
47. [this complex] down-regulates the activity of ARHGEF2 by phosphorylation at Ser960. PMID 17488622
48. [this complex] down-regulates CASP8 by phosphorylation at Ser387. PMID 20937773
49. [this complex] down-regulates CASP9 by phosphorylation at Thr125. PMID 17466630, PMID 16287866
50. [this complex] down-regulates DDX3X by phosphorylation at Thr204, Thr323. PMID 16280325
51. [this complex] down-regulates ECT2 by phosphorylation at Thr373. PMID 16170345
52. [this complex] down-regulates ERF by phosphorylation. PMID 7588608
53. [this complex] destabilizes FERMT1 by phosphorylation at Ser174, Ser179, Ser176. PMID 35469017
54. [this complex] destabilizes FERMT2 by phosphorylation at Ser186, Ser180, Ser177, Ser175. PMID 35469017
55. [this complex] down-regulates the activity of GORASP1 by phosphorylation at Ser373. PMID 15678101
56. [this complex] down-regulates IREB2 by phosphorylation at Ser157. PMID 18574241
57. [this complex] destabilizes MCL1 by phosphorylation at Thr92. PMID 18676833
58. [this complex] down-regulates the activity of MEF2C by phosphorylation at Ser396. PMID 16478538
59. [this complex] down-regulates the activity of MTHFR by phosphorylation at Thr34. PMID 24769206
60. [this complex] down-regulates MYOD1 by phosphorylation at Ser200, Ser5. PMID 14749395, PMID 21902831
61. [this complex] down-regulates NCOA3 by phosphorylation at Ser728. PMID 22163316
62. [this complex] down-regulates the activity of NPM1 by phosphorylation at Thr234, Thr237, Thr199. PMID 12058066
63. [this complex] down-regulates PLEC by phosphorylation at Thr4539. PMID 19709076, PMID 8626512
64. [this complex] down-regulates the activity of TP53BP1 by phosphorylation at Ser1678. PMID 30685087
65. [this complex] down-regulates TP73 by phosphorylation at Thr86. PMID 12676926
66. [this complex] down-regulates TSC1 by phosphorylation at Ser584, Thr1047, Thr417. PMID 14551205
67. [this complex] destabilizes UHRF1 by phosphorylation at Ser639. PMID 22411829
68. [this complex] destabilizes USP24 by phosphorylation at Ser1616, Ser2047, Ser2604. PMID 27991932
69. [this complex] destabilizes WEE1 by phosphorylation at Ser123. PMID 23051732
70. [this complex] down-regulates the activity of WWTR1 by phosphorylation at Thr326, Ser105, Ser90, Thr346. PMID 26375055
71. [this complex] down-regulates ZC3HC1 by phosphorylation at Ser395. PMID 17389604
72. [this complex] acts, with unknown effect, on AMPH by phosphorylation at Ser276, Ser272, Ser285. PMID 11113134
73. [this complex] acts, with unknown effect, on PBK by phosphorylation at Thr9. PMID 15541388

Regulator: CyclinB/CDK1
Identifier: SIGNOR-C17
Members: CDK1, CCNB1